Pathway: IMP biosynthesis via de novo pathway
Organism: Metallosphaera sedula (strain ATCC 51363 / DSM 5348 / JCM 9185 / NBRC 15509 / TH2)

Class: Purine metabolism

Sub-pathway: 5-amino-1-(5-phospho-D-ribosyl)imidazole from N(2)-formyl-N(1)-(5-phospho-D-ribosyl)glycinamide
Step 1 of 2: Phosphoribosylformylglycinamidine synthase subunit PurL, gene purL (Msed_1980), UniProt A4YI68, EC 6.3.5.3
  N(2)-formyl-N(1)-(5-phospho-beta-D-ribosyl)glycinamide + L-glutamine + ATP + H2O = 2-formamido-N(1)-(5-O-phospho-beta-D-ribosyl)acetamidine + L-glutamate + ADP + phosphate + H(+) [RHEA:17129]
  Location: Cytoplasm
  Evidence for the pathway: by sequence model

Sub-pathway: 5-formamido-1-(5-phospho-D-ribosyl)imidazole-4-carboxamide from 5-amino-1-(5-phospho-D-ribosyl)imidazole-4-carboxamide (formate route)
Step 1 of 1: 5-formaminoimidazole-4-carboxamide-1-(beta)-D-ribofuranosyl 5'-monophosphate synthetase, gene purP (Msed_0017), UniProt A4YCP2, EC 6.3.4.23
  5-amino-1-(5-phospho-beta-D-ribosyl)imidazole-4-carboxamide + formate + ATP = 5-formamido-1-(5-phospho-D-ribosyl)imidazole-4-carboxamide + ADP + phosphate [RHEA:24836]
  Cofactors: Mg(2+), Mn(2+)
  Function: Catalyzes the ATP- and formate-dependent formylation of 5-aminoimidazole-4-carboxamide-1-beta-d-ribofuranosyl 5'-monophosphate (AICAR) to 5-formaminoimidazole-4-carboxamide-1-beta-d-ribofuranosyl 5'-monophosphate (FAICAR) in the absence of folates.
  Evidence for the pathway: by sequence model
